enabled by pgrmc1 Drer
Organism: Danio rerio
Type: Gene Ontology causal activity model
Gene products: pgrmc1, pgrmc2

Activities:
1. activity of pgrmc1 [PMID 31536721]
   is causally upstream of or within ovulation [PMID 31536721]
2. activity of pgrmc2 [PMID 31536721]
   is causally upstream of or within ovulation [PMID 31536721]
3. activity of pgrmc1 [PMID 31536721]
   is causally upstream of or within oocyte maturation [PMID 31536721]
4. activity of pgrmc2 [PMID 31536721]
   is causally upstream of or within oocyte maturation [PMID 31536721]